Type: protein
Organism: Homo sapiens

Curated causal relations that act on it:
- ATG13 (Autophagy-related protein 13) up-regulates [this protein] by binding.
  Evidence (PMID 19225151; Homo sapiens): Atg13 directly binds fip200.
- ULK1 (Serine/threonine-protein kinase ULK1) up-regulates [this protein] by phosphorylation.
  Evidence (PMID 19597335; Homo sapiens): Ulk1 and ulk2 are the kinase phosphorylating their binding proteins atg13 and fip200. Atg13 directly binds fip200 and mediates the interaction between fip200 and ulks.
- ULK2 (Serine/threonine-protein kinase ULK2) up-regulates the activity of [this protein] by phosphorylation.
  Evidence (PMID 33135781; Homo sapiens): When mTOR is inhibited, ULK1 and ULK2 activate and phosphorylate ATG13 and FIP200.

Regulated entity: RB1CC1
Identifier: Q8TDY2
Protein name: RB1-inducible coiled-coil protein 1